# LeuO - Enterobacteriales

Organism: Enterobacteriales
Source: RegPrecise 3
Regulator type: Transcription factor
Regulation mode: activator
Genomes: Salmonella typhimurium LT2 (9 genes); Yersinia pestis KIM (1 genes); Photorhabdus luminescens subsp. laumondii TTO1 (7 genes); Klebsiella pneumoniae subsp. pneumoniae MGH 78578 (1 genes); Citrobacter koseri ATCC BAA-895 (1 genes); Serratia proteamaculans 568 (1 genes); Enterobacter sp. 638 (1 genes); Edwardsiella tarda EIB202 (1 genes); Escherichia coli str. K-12 substr. MG1655 (9 genes); Proteus mirabilis HI4320 (1 genes)
Most common sites: ATTTATAATAATTAT, ATTCGTGGGGTAAAT, ATTCACTTGGTGTAT, ATTCGCCATAGTTAT, ATTATTGGTGATTAT, ATTGGCGTTATTAAT

Regulated gene orthologs, most conserved first:
- leuO (Dual transcriptional regulator LeuO, LysR family): 10 of 10 genomes (STM0115, y3642, plu3672, KPN_00081, CKO_03302, Spro_0746, Ent638_0623, ETAE_0623, b0076, PMI2082)
- casA (CRISPR-associated protein CasA): 3 of 10 genomes (STM2943, plu0746, b2760)
- casB (CRISPR-associated protein CasB): 3 of 10 genomes (STM2942, plu0747, b2759)
- casC (CRISPR-associated protein CasC): 3 of 10 genomes (STM2941, plu0748, b2758)
- casD (CRISPR-associated protein CasD): 3 of 10 genomes (STM2940, plu0749, b2757)
- casE (CRISPR-associated protein CasE): 3 of 10 genomes (STM2939, plu0750, b2756)
- cas3 (CRISPR-associated helicase): 2 of 10 genomes (STM2944, plu0745)
- ygbT (CRISPR-associated protein): 2 of 10 genomes (STM2938, b2755)
- ygbF (CRISPR-associated protein): 2 of 10 genomes (STM2937, b2754)
- rhsD (component of rhs element): 1 of 10 genomes (b0497)

Effector: Guanosine 3',5'-bis(diphosphate)
Regulator family: LysR
